androst-16-en-3-ol
Tetraodon, Comparative Toxicogenomics Database, MeSH C003530

Interactions in context:
- androst-16-en-3-ol binds to and results in increased activity of NR1I2 protein (PMID 21291553)
